MNXR97685: 2,3-dioxo-L-gulonate decarboxylase (L-xylonate-forming)

Reaction: CO2 + L-xylonate = 2,3-dioxo-L-gulonate + H2O
Mass and charge balanced.
Compounds:
- CO2 (MNXM13; chebi:16526), CO2, charge 0, SMILES O=C=O
- L-xylonate (MNXM8831; chebi:28146), C5H9O6, charge -1, SMILES O=C([O-])[C@@H](O)[C@H](O)[C@@H](O)CO
- 2,3-dioxo-L-gulonate (MNXM741619; chebi:57441), C6H7O7, charge -1, SMILES O=C([O-])C(=O)C(=O)[C@H](O)[C@@H](O)CO
- H2O (WATER; mnx:WATER), H2O, charge 0, SMILES [H]O[H]
EC numbers: 4.1.1.-

The same reaction in each source database:
- BiGG DOGULND2 (2,3-dioxo-L-gulonate decarboxylase (L-xylonate-forming)): CO2 CO2 + L-Xylonate = 2,3-Dioxo-L-gulonate + H2O H2O
- KEGG R04515: (4R,5S)-4,5,6-Trihydroxy-2,3-dioxohexanoate + H2O <=> L-Xylonate + CO2
- ModelSEED rxn03111 (R04515): H2O + 2,3-Dioxo-L-gulonate = CO2 + L-Xylonate
- VMH DOGULND2: Water + (4R,5S)-4,5,6-trihydroxy-2,3-dioxohexanoate => Carbon dioxide + L-xylonate
